AP2S1: pathway-derived functional interactions
Reactome functional interaction network. Organism: Homo sapiens.

- AP2S1 acts on [activation, same complex, shared input] WNT5A.
- AP2S1 acts on [activation] FZD2, FZD5, ROR2.
- AP2S1 inhibits (-) [inhibition, same complex, shared input] CD3D, CD3G, CD4, CFTR, IGF2R, IL7R, KIAA0319, M6PR, SCARB2, SLC18A3, SLC2A8, TF, TFRC, TGOLN2, VAMP4.
- AP2S1 is acted on by [activation] ARF6, ARFGAP1.
- AP2S1 is acted on by [catalysis, same complex, shared input] MAPK1, RPS6KA1, RPS6KA2, RPS6KA3, RPS6KA4, RPS6KA5, RPS6KA6.
- AP2S1 is acted on by [catalysis] DNAL4, PRKCA, PRKCB, PRKCG.
- AP2S1 is functionally linked, without direction, to [same complex, shared input] AAK1, ACTR2, ACTR3, ADRB2, AGFG1, AMPH, AP2A1, AP2A2, AP2B1, AP2M1, APOB, AREG, ARPC1A, ARPC2, ARPC3, ARPC4, ARPC5, ARRB1, ARRB2, ATP6V1H, AVP, AVPR2, BIN1, BTC, CBL, CD74, CD8B, CHRM2, CLTA, CLTB, CLTC, CLTCL1, CTTN, DAB2, DNAJC6, DNM1, DNM2, DVL2, EFNB1, EFNB2, EFNB3, EGF, EGFR, EPGN, EPHB1, EPHB2, EPHB3, EPHB4, EPHB6, EPS15L1, EREG, FCHO1, FCHO2, FNBP1, FNBP1L, FZD4, GAK, GAPVD1, GRB2, HBEGF, HGS, HIP1, HIP1R, HLA-DPA1, HLA-DPB1, HLA-DQA1, HLA-DQA2, HLA-DQB1, HLA-DQB2, HLA-DRA, HLA-DRB1, HLA-DRB3, HLA-DRB4, HLA-DRB5, HSPA8, ITSN1, KIF4A, KIF4B, L1CAM, LDLR, LDLRAP1, LRP2, NECAP1, NGF, NTRK1, OCRL, PACSIN2, PCSK9, PICALM, PIK3C2A, RAB5A, REPS1, REPS2, RPS27A, SGIP1, SH3GL2, SH3KBP1, SNX9, STAM, STAM2, STON2, SYNJ1, SYNJ2, SYT1, SYT2, SYT9, TGFA, TRIP10, UBA52, UBB, UBC, VAMP2, VAMP3, VAMP7, VAMP8, VLDLR, WASL.
- AP2S1 is functionally linked, without direction, to [shared input] GRIA1, GRIA2, GRIA3, GRIA4, GRIP1, GRIP2, PICK1.
- AP2S1 is inhibited by (-) [inhibition, same complex, shared input] EPN1, EPN2, EPS15.
- AP2S1 is inhibited by (-) [inhibition] UBQLN2.